Regulon: levR regulon
Species: Bacillus subtilis 168
Database: SubtiWiki
Description: transcriptional activator, PRD-type (for SigL-dependent promoter)
Regulator gene: transcriptional regulator (NifA/NtrC family)
Function: regulation of levan and fructose utilization
Locus: BSU_27080

Activated targets (5):
Operon levD-levE-levF-levG-sacC
  - levD (BSU_27070), fructose-specific PTS, EIIA component
  - levE (BSU_27060), fructose-specific PTS, EII component
  - levF (BSU_27050), fructose-specific PTS, EIIC component
  - levG (BSU_27040), fructose-specific fructose-specific PTS, EIID component
  - sacC (BSU_27030), levanase
